An enzyme

[Reaction]
- GDP-glucose + glucose 6-phosphate = GDP + alpha,alpha-trehalose 6-phosphate

[Reactions in KEGG]
- GDP-glucose + D-Glucose 6-phosphate <=> Trehalose 6-phosphate + GDP (R06125)
- GDP-glucose + D-Glucose 6-phosphate <=> GDP + alpha,alpha'-Trehalose 6-phosphate (R02168)

[Substrates]
- GDP-glucose; glucose 6-phosphate

[Products]
- GDP; alpha,alpha'-trehalose 6-phosphate

The enzyme described above: alpha,alpha-trehalose-phosphate synthase (GDP-forming)
EC 2.4.1.36
Class: Transferases > Glycosyltransferases > Hexosyltransferases
Systematic name: GDP-glucose:D-glucose-6-phosphate 1-alpha-D-glucosyltransferase
Also called: GDP-glucose---glucose-phosphate glucosyltransferase; guanosine diphosphoglucose-glucose phosphate glucosyltransferase; trehalose phosphate synthase (GDP-forming)

[Comment]
- See also EC 2.4.1.15 [alpha,alpha-trehalose-phosphate synthase (UDP-forming)].

[History]
- EC 2.4.1.36 created 1972

[References]
- Elbein AD. Carbohydrate metabolism in Streptomyces hygroscopicus. I. Enzymatic synthesis of trehalose phosphate from guanosine diphosphate D-glucose-14C. J Biol Chem 242:403-6 (1967) PMID:6022837
